MNXR160214: Phenylacetaldehyde transport via ABC system periplasm

Reaction: H(+) (MNXM1) [side 1] + ADP (MNXM40333) [side 1] + 2-phenylacetaldehyde (MNXM473) [side 1] + phosphate (MNXM9) [side 1] = ATP (MNXM3) [side 1] + 2-phenylacetaldehyde (MNXM473) [side 2] + H2O (WATER) [side 1]
Mass and charge balanced. Transport between compartments.

The same reaction in each source database:
- BiGG PACALtabcpp (Phenylacetaldehyde transport via ABC system periplasm): ADP C10H12N5O10P2 [cytosol] + H+ [cytosol] + Phenylacetaldehyde [cytosol] + Phosphate [cytosol] = ATP C10H12N5O13P3 [cytosol] + H2O H2O [cytosol] + Phenylacetaldehyde [periplasm]
